Organism: Escherichia coli K-12 MG1655
General function: regulation of potassium ion transport
Specific function: K(+)/H(+) antiporter that extrudes potassium in exchange for external protons and maintains the internal concentration of potassium under toxic levels (By similarity). Participates in control of cell volume in low-osmolarity conditions.

Gene Ontology
Function: cell volume homeostasis; flavin adenine dinucleotide binding; integral component of membrane; integral component of plasma membrane; oxidoreductase activity, acting on CH-OH group of donors; potassium channel regulator activity; potassium:proton antiporter activity; regulation of potassium ion transport

Protein: K(+)/H(+) antiporter NhaP2 (cvrA, b1191, UniProt P76007)